Organism: Helicobacter felis

Sub-pathway: CO(2) and NH(3) from urea (urease route)
Step 1 of 1: Urease subunit alpha, gene ureA, UniProt Q08715, EC 3.5.1.5
  urea + 2 H2O + H(+) = hydrogencarbonate + 2 NH4(+) [RHEA:20557]
  Location: Cytoplasm
  Evidence for the pathway: by sequence model

Pathway: urea degradation (nitrogen metabolism) in Helicobacter felis.
